Carbon metabolism in Corynebacterium striatum
Subsystem of iCstr1115FB23 (BioModels MODEL2304270002), a genome-scale metabolic model of Corynebacterium striatum. It holds 59 reactions and 78 genes.

1. Aldehyde dehydrogenase  formaldehyde  NAD, EC 1.2.1.46
   Formaldehyde + H2O + NAD+ => Formate + 2 H+ + NADH  (default)
   Genes: I6I72_RS01225 [I6I72_01225] or I6I72_RS05650 [I6I72_05650]

2. Formate dehydrogenase, EC 1.2.1.2
   Formate + NAD+ => CO2 + NADH  (default)
   Genes: fdhD [I6I72_04740] or (I6I72_RS01990 [I6I72_01990] and fdnG [I6I72_01995])

3. Formate-tetrahydrofolate ligase, EC 6.3.4.3
   ATP + Formate + 5,6,7,8-Tetrahydrofolate => 10-Formyltetrahydrofolate + ADP + Phosphate  (default)
   Genes: I6I72_RS00460 [I6I72_00460]

4. Methenyltetrahydrofolate cyclohydrolase, EC 1.5.1.15, 3.5.4.9
   H2O + 5,10-Methenyltetrahydrofolate <=> 10-Formyltetrahydrofolate + H+  (default)
   Genes: I6I72_RS00460 [I6I72_00460] or I6I72_RS04305 [I6I72_04305]

5. Catalase, EC 1.11.1.21, 1.11.1.6
   2 Hydrogen peroxide => 2 H2O + O2  (default)
   Genes: I6I72_RS06165 [I6I72_06165]

6. Carbamate kinase, EC 2.7.2.2
   ATP + CO2 + Ammonium <=> ADP + Carbamoyl phosphate + 2 H+  (default)
   Genes: arcC [I6I72_13425]

7. Dihydroxyacetone kinase, EC 2.7.1.29
   ATP + Dihydroxyacetone => ADP + Dihydroxyacetone phosphate + H+  (default)
   Genes: I6I72_RS11130 [I6I72_11130]

8. Fructose-bisphosphate aldolase, EC 4.1.2.13
   D-Fructose 1,6-bisphosphate <=> Dihydroxyacetone phosphate + Glyceraldehyde 3-phosphate  (default)
   Genes: fbaA [I6I72_09000]

9. Triose-phosphate isomerase, EC 5.3.1.1
   Dihydroxyacetone phosphate <=> Glyceraldehyde 3-phosphate  (default)
   Genes: tpiA [I6I72_00715]

10. Glyceraldehyde-3-phosphate dehydrogenase, EC 1.2.1.12, 1.2.1.59
   Glyceraldehyde 3-phosphate + NAD+ + Phosphate <=> 3-Phospho-D-glyceroyl phosphate + H+ + NADH  (default)
   Genes: gap [I6I72_00725] or I6I72_RS02365 [I6I72_02365]

11. Phosphoglycerate kinase, EC 2.7.2.3
   3-Phospho-D-glycerate + ATP <=> 3-Phospho-D-glyceroyl phosphate + ADP  (default)
   Genes: I6I72_RS00720 [I6I72_00720]

12. Transaldolase, EC 2.2.1.2
   Glyceraldehyde 3-phosphate + Sedoheptulose 7-phosphate <=> D-Erythrose 4-phosphate + D-Fructose 6-phosphate  (default)
   Genes: tal [I6I72_00690]

13. Transketolase, EC 2.2.1.1
   D-Erythrose 4-phosphate + D-Xylulose 5-phosphate <=> D-Fructose 6-phosphate + Glyceraldehyde 3-phosphate  (default)
   Genes: tkt [I6I72_00685]

14. FORAMD, EC 3.5.1.49
   Formamide + H2O => Formate + Ammonium  (default)

15. Fumarase, EC 4.2.1.2
   Fumarate + H2O <=> L-Malate  (default)
   Genes: I6I72_RS02115 [I6I72_02115]

16. Malate dehydrogenase, EC 1.1.1.299, 1.1.1.37
   L-Malate + NAD+ <=> H+ + NADH + Oxaloacetate  (default)
   Genes: I6I72_RS10545 [I6I72_10545] or I6I72_RS10845 [I6I72_10845] or I6I72_RS13455 [I6I72_13455]

17. Aspartate transaminase, EC 2.6.1.1
   2-Oxoglutarate + L-Aspartate <=> L-Glutamate + Oxaloacetate  (default)
   Genes: I6I72_RS08750 [I6I72_08750]

18. L-alanine transaminase, EC 2.6.1.2
   2-Oxoglutarate + L-Alanine <=> L-Glutamate + Pyruvate  (default)
   Genes: I6I72_RS08750 [I6I72_08750] or dapC [I6I72_01900]

19. Glutamate dehydrogenase (NADP), EC 1.4.1.13, 1.4.1.3, 1.4.1.4
   L-Glutamate + H2O + NADP+ <=> 2-Oxoglutarate + H+ + NADPH + Ammonium  (default)
   Genes: gdhA [I6I72_11955]

20. Isocitrate dehydrogenase (NADP), EC 1.1.1.42
   Isocitrate + NADP+ <=> 2-Oxoglutarate + CO2 + NADPH  (default)
   Genes: I6I72_RS04220 [I6I72_04220] or I6I72_RS04195 [I6I72_04195]

21. Phosphoserine transaminase, EC 2.6.1.52
   3-Phosphohydroxypyruvate + L-Glutamate => 2-Oxoglutarate + O-Phospho-L-serine  (default)
   Genes: serC [I6I72_03010]

22. Phosphoserine phosphatase (L-serine), EC 3.1.3.3
   H2O + O-Phospho-L-serine => Phosphate + L-Serine  (default)
   Genes: I6I72_RS00585 [I6I72_00585] or (I6I72_RS07045 [I6I72_07045] and I6I72_RS05305 [I6I72_05305] and serB [I6I72_09855])

23. Glycine hydroxymethyltransferase, reversible, EC 2.1.2.1
   L-Serine + 5,6,7,8-Tetrahydrofolate <=> Glycine + H2O + 5,10-Methylenetetrahydrofolate  (default)
   Genes: glyA [I6I72_02175]

24. Glycine Cleavage System, EC 1.4.4.2, 1.8.1.4, 2.1.2.10
   Glycine + NAD+ + 5,6,7,8-Tetrahydrofolate => CO2 + 5,10-Methylenetetrahydrofolate + NADH + Ammonium  (default)
   Genes: gcvH [I6I72_11455] or gcvT [I6I72_11460] or gcvP [I6I72_11465] or (gcvH [I6I72_11455] and gcvP [I6I72_11465])

25. Glycine cleavage system, cytosol, EC 1.4.4.2, 1.8.1.4, 2.1.2.10
   CO2 + 5,10-Methylenetetrahydrofolate + NADH + Ammonium => Glycine + NAD+ + 5,6,7,8-Tetrahydrofolate  (default)
   Genes: gcvT [I6I72_11460]

26. Methylenetetrahydrofolate dehydrogenase (NADP), EC 1.5.1.5
   5,10-Methylenetetrahydrofolate + NADP+ <=> 5,10-Methenyltetrahydrofolate + NADPH  (default)
   Genes: I6I72_RS04305 [I6I72_04305]

27. 5,10-methylenetetrahydrofolate reductase (NADH), EC 1.5.1.20
   H+ + 5,10-Methylenetetrahydrofolate + NADH => 5-Methyltetrahydrofolate + NAD+  (default)
   Genes: I6I72_RS07125 [I6I72_07125]

28. Serine O-acetyltransferase, EC 2.3.1.30
   Acetyl-CoA + L-Serine <=> O-Acetyl-L-serine + CoA  (default)
   Genes: epsC [I6I72_09715]

29. Cysteine synthase, EC 2.5.1.47, 2.5.1.65
   O-Acetyl-L-serine + Hydrogen sulfide => Acetate + L-Cysteine  (default)
   Genes: cysK [I6I72_09720]

30. Acetate kinase, EC 2.7.2.1, 2.7.2.15
   Acetate + ATP <=> Acetyl phosphate + ADP  (default)
   Genes: purT [I6I72_09030] or I6I72_RS09055 [I6I72_09055]

31. Phosphotransacetylase, EC 2.3.1.8
   Acetyl-CoA + Phosphate <=> Acetyl phosphate + CoA  (default)
   Genes: pta [I6I72_09050]

32. Succinyl-CoA:acetate CoA transferase, EC 2.8.3.18
   Acetate + Succinyl-CoA <=> Acetyl-CoA + Succinate  (default)
   Genes: I6I72_RS09645 [I6I72_09645]

33. Acetyl-CoA C-acetyltransferase, EC 2.3.1.9
   2 Acetyl-CoA <=> Acetoacetyl-CoA + CoA  (default)
   Genes: I6I72_RS07995 [I6I72_07995] or I6I72_RS02460 [I6I72_02460] or I6I72_RS03815 [I6I72_03815]

34. 3-hydroxyacyl-CoA dehydrogenase (acetoacetyl-CoA), EC 1.1.1.35
   Acetoacetyl-CoA + H+ + NADH <=> (S)-3-Hydroxybutanoyl-CoA + NAD+  (default)
   Genes: I6I72_RS07985 [I6I72_07985] or I6I72_RS02425 [I6I72_02425]

35. 3-hydroxyacyl-CoA dehydratase (3-hydroxybutanoyl-CoA), EC 4.2.1.150, 4.2.1.17, 4.2.1.55
   (S)-3-Hydroxybutanoyl-CoA <=> Crotonoyl-CoA + H2O  (default)
   Genes: I6I72_RS08000 [I6I72_08000] or I6I72_RS02450 [I6I72_02450]

36. 3-hydroxyacyl-CoA dehydrogenase (acetoacetyl-CoA), EC 1.1.1.35
   (S)-3-Hydroxybutanoyl-CoA + NAD+ => Acetoacetyl-CoA + H+ + NADH  (default)
   Genes: I6I72_RS07985 [I6I72_07985] or I6I72_RS02425 [I6I72_02425]

37. Acetyl-CoA carboxylase, EC 6.4.1.2
   Acetyl-CoA + ATP + Bicarbonate => ADP + H+ + Malonyl CoA + Phosphate  (default)
   Genes: I6I72_RS04030 [I6I72_04030] or I6I72_RS03790 [I6I72_03790]

38. Citrate synthase, EC 2.3.3.1, 2.3.3.16, 2.3.3.3
   Acetyl-CoA + H2O + Oxaloacetate => Citrate + CoA + H+  (default)
   Genes: I6I72_RS03005 [I6I72_03005]

39. Aconitate hydratase, EC 4.2.1.3
   Citrate <=> Isocitrate  (default)
   Genes: can [I6I72_00570]

40. Succinyl-CoA synthetase (ADP-forming), EC 6.2.1.5
   ATP + CoA + Succinate <=> ADP + Phosphate + Succinyl-CoA  (default)
   Genes: I6I72_RS09645 [I6I72_09645] or (sucD [I6I72_07180] and sucC [I6I72_07185])

41. Succinyl-coA reductase (NADPH), EC 1.2.1.76
   H+ + NADPH + Succinyl-CoA <=> CoA + NADP+ + Succinic semialdehyde  (default)
   Genes: I6I72_RS07470 [I6I72_07470]

42. L-serine deaminase, EC 4.3.1.15, 4.3.1.17, 4.3.1.19
   L-Serine => Ammonium + Pyruvate  (default)
   Genes: I6I72_RS12660 [I6I72_12660] or I6I72_RS13135 [I6I72_13135]

43. Pyruvate carboxylase, EC 6.4.1.1
   ATP + Bicarbonate + Pyruvate => ADP + H+ + Oxaloacetate + Phosphate  (default)
   Genes: I6I72_RS04040 [I6I72_04040]

44. Pyruvate dehydrogenase, EC 1.2.1.51, 1.2.4.1, 1.8.1.4, 2.3.1.12
   CoA + NAD+ + Pyruvate => Acetyl-CoA + CO2 + NADH  (default)
   Genes: (aceE [I6I72_11195] and sucB [I6I72_11475]) or (aceE [I6I72_11195] and sucB [I6I72_11475] and lpdA [I6I72_05605])

45. Glycolate oxidase, EC 1.1.3.15
   Glycolate + O2 => Glyoxylate + Hydrogen peroxide  (default)
   Genes: I6I72_RS01730 [I6I72_01730]

46. Gluconokinase, EC 2.7.1.12
   ATP + D-Gluconate <=> 6-Phospho-D-gluconate + ADP + H+  (default)

47. Phosphogluconate dehydrogenase, EC 1.1.1.351, 1.1.1.44
   6-Phospho-D-gluconate + NADP+ => CO2 + NADPH + D-Ribulose 5-phosphate  (default)
   Genes: gndA [I6I72_00305]

48. Ribulose 5-phosphate 3-epimerase, EC 5.1.3.1
   D-Ribulose 5-phosphate <=> D-Xylulose 5-phosphate  (default)
   Genes: rpe [I6I72_00775]

49. Hydroxypyruvate reductase (NADH), EC 1.1.1.26, 1.1.1.29, 1.1.1.81
   H+ + Hydroxypyruvate + NADH => (R)-Glycerate + NAD+  (default)
   Genes: I6I72_RS10645 [I6I72_10645]

50. Glycerate kinase, EC 2.7.1.31
   ATP + (R)-Glycerate => 3-Phospho-D-glycerate + ADP + H+  (default)
   Genes: I6I72_RS12845 [I6I72_12845] or I6I72_RS11950 [I6I72_11950]

51. Phosphoglycerate dehydrogenase, EC 1.1.1.95
   3-Phospho-D-glycerate + NAD+ => 3-Phosphohydroxypyruvate + H+ + NADH  (default)
   Genes: I6I72_RS10645 [I6I72_10645] or serA [I6I72_01070]

52. Phosphoglycerate mutase, EC 5.4.2.1, 5.4.2.11, 5.4.2.12
   D-Glycerate 2-phosphate <=> 3-Phospho-D-glycerate  (default)
   Genes: I6I72_RS08410 [I6I72_08410] or I6I72_RS10695 [I6I72_10695] or I6I72_RS05350 [I6I72_05350]

53. Glycerate kinase, EC 2.7.1.165, 2.7.1.31
   ATP + (R)-Glycerate => D-Glycerate 2-phosphate + ADP + H+  (default)
   Genes: I6I72_RS12845 [I6I72_12845] or I6I72_RS11950 [I6I72_11950]

54. Enolase, EC 4.2.1.11
   D-Glycerate 2-phosphate <=> H2O + Phosphoenolpyruvate  (default)
   Genes: eno [I6I72_02255]

55. Phosphoenolpyruvate carboxylase, EC 4.1.1.31
   CO2 + H2O + Phosphoenolpyruvate => H+ + Oxaloacetate + Phosphate  (default)
   Genes: ppc [I6I72_04245]

56. Pyruvate kinase, EC 2.7.1.40
   ADP + H+ + Phosphoenolpyruvate => ATP + Pyruvate  (default)
   Genes: pyk [I6I72_11925]

57. Propanoyl-CoA:NADP+ 2-oxidoreductase, EC 1.3.1.-, 1.3.1.84
   NADP+ + Propanoyl-CoA <=> H+ + NADPH + Propenoyl-CoA  (default)
   Genes: I6I72_RS08055 [I6I72_08055]

58. 6-phosphogluconolactonase, EC 3.1.1.31
   6-phospho-D-glucono-1,5-lactone + H2O => 6-Phospho-D-gluconate + H+  (default)
   Genes: pgl [I6I72_00705]

59. Propionyl-CoA carboxylase, EC 6.4.1.3
   ATP + Bicarbonate + Propanoyl-CoA => ADP + H+ + (S)-Methylmalonyl-CoA + Phosphate  (default)
   Genes: I6I72_RS03985 [I6I72_03985] and I6I72_RS04030 [I6I72_04030]